# NRAS mutation
KEGG variant 4893v2, Homo sapiens
Type: Gain of function
Gene: NRAS  GTPase NRas

Variations:
  mutations; OmimVar: 164790

Networks:
  MAPK signaling (nt06526)
  PI3K signaling (nt06530)

Diseases:
  Noonan syndrome (H01738)
  Juvenile myelomonocytic leukemia (H02541)
  Epidermal nevus (H02627)

References:
  Tartaglia M et al. The molecular genetics of RASopathies: An update on novel disease genes and new disorders. Am J Med Genet C Semin Med Genet 190:425-439 (2022) doi:10.1002/ajmg.c.32012
  Riller Q and Rieux-Laucat F. RASopathies: From germline mutations to somatic and multigenic diseases. Biomed J 44:422-432 (2021) doi:10.1016/j.bj.2021.06.004
  Gupta AK et al. Juvenile myelomonocytic leukemia-A comprehensive review and recent advances in management. Am J Blood Res 11:1-21 (2021)
  Asch S and Sugarman JL. Epidermal nevus syndromes: New insights into whorls and swirls. Pediatr Dermatol 35:21-29 (2018) doi:10.1111/pde.13273
